Regulon: NF-YC2 regulon (part 2 of 2)
Species: Arabidopsis thaliana
Database: PlantRegMap
Regulator gene: AT1G56170, nuclear factor Y, subunit C2

- AT3G17520, Late embryogenesis abundant protein (LEA) family protein: ChIP-seq (seedling)
- ENA (AT3G17668), DnaJ/Hsp40 cysteine-rich domain superfamily protein: ChIP-seq (seedling)
- AT3G18210, 2-oxoglutarate (2OG) and Fe(II)-dependent oxygenase superfamily protein: ChIP-seq (seedling)
- AT3G18215, transmembrane protein, putative (Protein of unknown function, DUF599): ChIP-seq (seedling)
- AT3G18360, VQ motif-containing protein: ChIP-seq (seedling)
- AT3G18362, ncRNA: ChIP-seq (seedling)
- ATSYTF (AT3G18370), C2 domain-containing protein: ChIP-seq (seedling)
- NUC-L2 (AT3G18610), nucleolin like 2: ChIP-seq (seedling)
- WNK6 (AT3G18750), with no lysine (K) kinase 6: ChIP-seq (seedling)
- LPAT5 (AT3G18850), lysophosphatidyl acyltransferase 5: ChIP-seq (seedling)
- Tic62 (AT3G18890), NAD(P)-binding Rossmann-fold superfamily protein: ChIP-seq (seedling)
- MEF20 (AT3G18970), mitochondrial editing factor 20: ChIP-seq (seedling)
- AT3G19390, Granulin repeat cysteine protease family protein: ChIP-seq (seedling)
- AT3G20650, mRNA capping enzyme family protein: ChIP-seq (seedling)
- NF-YA9 (AT3G20910), nuclear factor Y, subunit A9: ChIP-seq (seedling)
- RBL (AT3G21060), Noc2p family: ChIP-seq (seedling)
- MKK5 (AT3G21220), MAP kinase kinase 5: ChIP-seq (seedling)
- AHP1 (AT3G21510), histidine-containing phosphotransmitter 1: ChIP-seq (seedling)
- SGP2 (AT3G21700), Ras-related small GTP-binding family protein: ChIP-seq (seedling)
- AT3G22670, Pentatricopeptide repeat (PPR) superfamily protein: ChIP-seq (seedling)
- DMC1 (AT3G22880), DNA repair (Rad51) family protein: ChIP-seq (seedling)
- AT3G23180, HR-like lesion-inducing protein-like protein: ChIP-seq (seedling)
- bHLH34 (AT3G23210), basic helix-loop-helix (bHLH) DNA-binding superfamily protein: ChIP-seq (seedling)
- Tic22-III (AT3G23710), Tic22-like family protein: ChIP-seq (seedling)
- TOPII (AT3G23890), topoisomerase II: ChIP-seq (seedling)
- CHR40 (AT3G24340), chromatin remodeling 40: ChIP-seq (seedling)
- CDC45 (AT3G25100), cell division cycle 45: ChIP-seq (seedling)
- AT3G25400, dCTP pyrophosphatase-like protein: ChIP-seq (seedling)
- AT3G25573, uncharacterized protein: ChIP-seq (seedling)
- CYP71B34 (AT3G26300), cytochrome P450, family 71, subfamily B, polypeptide 34: ChIP-seq (seedling)
- AT3G26580, Tetratricopeptide repeat (TPR)-like superfamily protein: ChIP-seq (seedling)
- PBB1 (AT3G27430), N-terminal nucleophile aminohydrolases (Ntn hydrolases) superfamily protein: ChIP-seq (seedling)
- UKL5 (AT3G27440), uridine kinase-like 5: ChIP-seq (seedling)
- AT3G27470, lysine ketoglutarate reductase trans-splicing protein (DUF707): ChIP-seq (seedling)
- AT3G27540, beta-1,4-N-acetylglucosaminyltransferase family protein: ChIP-seq (seedling)
- LHCB2.3 (AT3G27690), photosystem II light harvesting complex protein 2.3: ChIP-seq (seedling)
- AT3G27865, ncRNA: ChIP-seq (seedling)
- TBL22 (AT3G28150), TRICHOME BIREFRINGENCE-LIKE 22: ChIP-seq (seedling)
- AT3G29330, zinc finger RNA-binding-like protein: ChIP-seq (seedling)
- UGD2 (AT3G29360), UDP-glucose 6-dehydrogenase family protein: ChIP-seq (seedling)
- DAYSLEEPER (AT3G42170), BED zinc finger and hAT dimerization domain-containing protein DAYSLEEPER: ChIP-seq (seedling)
- AT3G44050, P-loop containing nucleoside triphosphate hydrolases superfamily protein: ChIP-seq (seedling)
- AT3G45050, uncharacterized protein: ChIP-seq (seedling)
- EXLA1 (AT3G45970), expansin-like A1: ChIP-seq (seedling)
- ACT12 (AT3G46520), actin-12: ChIP-seq (seedling)
- AT3G46668, ncRNA: ChIP-seq (seedling)
- PLC9 (AT3G47220), phosphatidylinositol-speciwc phospholipase C9: ChIP-seq (seedling)
- AT3G47250, transmembrane protein, putative (DUF247): ChIP-seq (seedling)
- AT3G47550, RING/FYVE/PHD zinc finger superfamily protein: ChIP-seq (seedling)
- ABCA4 (AT3G47750), ATP binding cassette subfamily A4: ChIP-seq (seedling)
- WNK3 (AT3G48260), with no lysine (K) kinase 3: ChIP-seq (seedling)
- AT3G48480, Cysteine proteinases superfamily protein: ChIP-seq (seedling)
- CXE13 (AT3G48700), carboxyesterase 13: ChIP-seq (seedling)
- AT3G48800, Sterile alpha motif (SAM) domain-containing protein: ChIP-seq (seedling)
- AT3G48810, Pentatricopeptide repeat (PPR) superfamily protein: ChIP-seq (seedling)
- AT3G48820, Glycosyltransferase family 29 (sialyltransferase) family protein: ChIP-seq (seedling)
- RID3 (AT3G49180), Transducin/WD40 repeat-like superfamily protein: ChIP-seq (seedling)
- AT3G49270, extensin-like protein: ChIP-seq (seedling)
- AT3G49650, P-loop containing nucleoside triphosphate hydrolases superfamily protein: ChIP-seq (seedling)
- bZIP5 (AT3G49760), basic leucine-zipper 5: ChIP-seq (seedling)
- AT3G50380, vacuolar protein sorting-associated protein, putative (DUF1162): ChIP-seq (seedling)
- AT3G50780, BTB/POZ domain protein: ChIP-seq (seedling)
- XERO1 (AT3G50980), dehydrin xero 1: ChIP-seq (seedling)
- STY1 (AT3G51060), Lateral root primordium (LRP) protein-like protein: ChIP-seq (seedling)
- AT3G51950, Zinc finger (CCCH-type) family protein / RNA recognition motif (RRM)-containing protein: ChIP-seq (seedling)
- AT3G52250, Duplicated homeodomain-like superfamily protein: ChIP-seq (seedling)
- AT3G53040, late embryogenesis abundant protein, putative / LEA protein: ChIP-seq (seedling)
- AT3G54130, Josephin family protein: ChIP-seq (seedling)
- PDIL1-3 (AT3G54960), PDI-like 1-3: ChIP-seq (seedling)
- AT3G55640, Mitochondrial substrate carrier family protein: ChIP-seq (seedling)
- AT3G55780, Glycosyl hydrolase superfamily protein: ChIP-seq (seedling)
- AT3G55960, Haloacid dehalogenase-like hydrolase (HAD) superfamily protein: ChIP-seq (seedling)
- AT3G56160, Sodium Bile acid symporter family: ChIP-seq (seedling)
- AT3G56470, F-box family protein: ChIP-seq (seedling)
- SIB1 (AT3G56710), sigma factor binding protein 1: ChIP-seq (seedling)
- AT3G56920, DHHC-type zinc finger family protein: ChIP-seq (seedling)
- AT3G57350, Nucleoporin interacting component (Nup93/Nic96-like) family protein: ChIP-seq (seedling)
- AT3G57370, Cyclin family protein: ChIP-seq (seedling)
- AT3G57460, catalytic/ metal ion binding / metalloendopeptidase/ zinc ion binding protein: ChIP-seq (seedling)
- UVI4-LIKE (AT3G57860), UV-B-insensitive 4-like protein: ChIP-seq (seedling)
- AT3G57990, uncharacterized protein: ChIP-seq (seedling)
- AT3G58200, TRAF-like family protein: ChIP-seq (seedling)
- AT3G58450, Adenine nucleotide alpha hydrolases-like superfamily protein: ChIP-seq (seedling)
- AT3G58540, uncharacterized protein: ChIP-seq (seedling)
- AT3G59570, Ypt/Rab-GAP domain of gyp1p superfamily protein: ChIP-seq (seedling)
- AT3G59780, Rhodanese/Cell cycle control phosphatase superfamily protein: ChIP-seq (seedling)
- SK13 (AT3G60010), SKP1-like 13: ChIP-seq (seedling)
- AT3G60520, zinc ion-binding protein: ChIP-seq (seedling)
- AT3G60897: ChIP-seq (seedling)
- AT3G61010, Ferritin/ribonucleotide reductase-like family protein: ChIP-seq (seedling)
- AT3G61080, Protein kinase superfamily protein: ChIP-seq (seedling)
- IAA30 (AT3G62100), indole-3-acetic acid inducible 30: ChIP-seq (seedling)
- AT3G62110, Pectin lyase-like superfamily protein: ChIP-seq (seedling)
- AT3G62590, alpha/beta-Hydrolases superfamily protein: ChIP-seq (seedling)
- CYCP1;1 (AT3G63120), cyclin p1;1: ChIP-seq (seedling)
- RANGAP1 (AT3G63130), RAN GTPase activating protein 1: ChIP-seq (seedling)
- BRCA2(IV) (AT4G00020), BREAST CANCER 2 like 2A: ChIP-seq (seedling)
- AT4G00520, Acyl-CoA thioesterase family protein: ChIP-seq (seedling)
- AT4G00700, C2 calcium/lipid-binding plant phosphoribosyltransferase family protein: ChIP-seq (seedling)
- APRR8 (AT4G00760), pseudo-response regulator 8: ChIP-seq (seedling)
- AT4G00840, DHHC-type zinc finger family protein: ChIP-seq (seedling)
- GIF3 (AT4G00850), GRF1-interacting factor 3: ChIP-seq (seedling)
- AT4G01590, DNA-directed RNA polymerase III subunit: ChIP-seq (seedling)
- AT4G02110, transcription coactivator: ChIP-seq (seedling)
- SYP42 (AT4G02195), syntaxin of plants 42: ChIP-seq (seedling)
- AT4G02200, Drought-responsive family protein: ChIP-seq (seedling)
- AT4G02410, Concanavalin A-like lectin protein kinase family protein: ChIP-seq (seedling)
- AT4G02620, vacuolar ATPase subunit F family protein: ChIP-seq (seedling)
- AT4G02630, Protein kinase superfamily protein: ChIP-seq (seedling)
- AT4G02800, GRIP/coiled-coil protein: ChIP-seq (seedling)
- RBP-DR1 (AT4G03110), RNA-binding protein-defense related 1: ChIP-seq (seedling)
- KNAT1 (AT4G08150), homeobox knotted-like protein: ChIP-seq (seedling)
- ORP1C (AT4G08180), OSBP(oxysterol binding protein)-related protein 1C: ChIP-seq (seedling)
- ISA3 (AT4G09020), isoamylase 3: ChIP-seq (seedling)
- AT4G09500, UDP-Glycosyltransferase superfamily protein: ChIP-seq (seedling)
- GASA3 (AT4G09600), GAST1 protein homolog 3: ChIP-seq (seedling)
- AT4G09630, transmembrane protein (DUF616): ChIP-seq (seedling)
- AT4G09970, uncharacterized protein: ChIP-seq (seedling)
- AT4G10030, alpha/beta-Hydrolases superfamily protein: ChIP-seq (seedling)
- AT4G10955, alpha/beta-Hydrolases superfamily protein: ChIP-seq (seedling)
- UGE5 (AT4G10960), UDP-D-glucose/UDP-D-galactose 4-epimerase 5: ChIP-seq (seedling)
- RDR2 (AT4G11130), RNA-dependent RNA polymerase 2: ChIP-seq (seedling)
- MPK5 (AT4G11330), MAP kinase 5: ChIP-seq (seedling)
- AT4G11350, transferring glycosyl group transferase (DUF604): ChIP-seq (seedling)
- AT4G11990, Cell cycle regulated microtubule associated protein: ChIP-seq (seedling)
- GAE5 (AT4G12250), UDP-D-glucuronate 4-epimerase 5: ChIP-seq (seedling)
- AT4G12650, Endomembrane protein 70 protein family: ChIP-seq (seedling)
- AT4G13575, uncharacterized protein: ChIP-seq (seedling)
- GR-RBP2 (AT4G13850), glycine-rich RNA-binding protein 2: ChIP-seq (seedling)
- AT4G14230, CBS domain protein with a domain protein (DUF21): ChIP-seq (seedling)
- AT4G14240, CBS domain protein with a domain protein (DUF21): ChIP-seq (seedling)
- IAA14 (AT4G14550), indole-3-acetic acid inducible 14: ChIP-seq (seedling)
- AT4G14805, Bifunctional inhibitor/lipid-transfer protein/seed storage 2S albumin superfamily protein: ChIP-seq (seedling)
- AT4G15240, glycosyltransferase (DUF604): ChIP-seq (seedling)
- BBX30 (AT4G15248), B-box type zinc finger family protein: ChIP-seq (seedling)
- CYP702A6 (AT4G15396), cytochrome P450, family 702, subfamily A, polypeptide 6: ChIP-seq (seedling)
- AT4G16560, HSP20-like chaperone: ChIP-seq (seedling)
- AT4G17245, RING/U-box superfamily protein: ChIP-seq (seedling)
- ERF6 (AT4G17490), ethylene responsive element binding factor 6: ChIP-seq (seedling)
- AT4G18580, uncharacterized protein: ChIP-seq (seedling)
- DOT4 (AT4G18750), Pentatricopeptide repeat (PPR) superfamily protein: ChIP-seq (seedling)
- AT4G18920, histone acetyltransferase (DUF1264): ChIP-seq (seedling)
- AT4G19010, AMP-dependent synthetase and ligase family protein: ChIP-seq (seedling)
- AT4G19140, exopolysaccharide production negative regulator: ChIP-seq (seedling)
- CYP707A1 (AT4G19230), cytochrome P450, family 707, subfamily A, polypeptide 1: ChIP-seq (seedling)
- CYCT1;2 (AT4G19560), Cyclin family protein: ChIP-seq (seedling)
- AT4G19570, Chaperone DnaJ-domain superfamily protein: ChIP-seq (seedling)
- AT4G21020, Late embryogenesis abundant protein (LEA) family protein: ChIP-seq (seedling)
- AT4G21310, transmembrane protein, putative (DUF1218): ChIP-seq (seedling)
- VAL3 (AT4G21550), VP1/ABI3-like 3: ChIP-seq (seedling)
- AT4G22740, glycine-rich protein: ChIP-seq (seedling)
- GH9A3 (AT4G24260), glycosyl hydrolase 9A3: ChIP-seq (seedling)
- DIC2 (AT4G24570), dicarboxylate carrier 2: ChIP-seq (seedling)
- AMY1 (AT4G25000), alpha-amylase-like protein: ChIP-seq (seedling)
- AT4G25660, PPPDE putative thiol peptidase family protein: ChIP-seq (seedling)
- ACO2 (AT4G26970), aconitase 2: ChIP-seq (seedling)
- BGLU9 (AT4G27820), beta glucosidase 9: ChIP-seq (seedling)
- PRF4 (AT4G29340), profilin 4: ChIP-seq (seedling)
- XTH19 (AT4G30290), xyloglucan endotransglucosylase/hydrolase 19: ChIP-seq (seedling)
- SDG4 (AT4G30860), SET domain group 4: ChIP-seq (seedling)
- AT4G31200, SWAP (Suppressor-of-White-APricot)/surp RNA-binding domain-containing protein: ChIP-seq (seedling)
- AT4G31210, DNA topoisomerase, type IA, core: ChIP-seq (seedling)
- AT4G31330, transmembrane protein, putative (Protein of unknown function, DUF599): ChIP-seq (seedling)
- AT4G31450, RING/U-box superfamily protein: ChIP-seq (seedling)
- WIN2 (AT4G31750), HOPW1-1-interacting 2: ChIP-seq (seedling)
- AT4G32272, Nucleotide/sugar transporter family protein: ChIP-seq (seedling)
- AT4G32680, uncharacterized protein: ChIP-seq (seedling)
- GLB3 (AT4G32690), hemoglobin 3: ChIP-seq (seedling)
- ADR1-L1 (AT4G33300), ADR1-like 1: ChIP-seq (seedling)
- SQS2 (AT4G34650), squalene synthase 2: ChIP-seq (seedling)
- AT4G34790, SAUR-like auxin-responsive protein family: ChIP-seq (seedling)
- AT4G35380, SEC7-like guanine nucleotide exchange family protein: ChIP-seq (seedling)
- DAZ3 (AT4G35700), zinc finger (C2H2 type) family protein: ChIP-seq (seedling)
- AT4G35820, 2-oxoglutarate (2OG) and Fe(II)-dependent oxygenase superfamily protein: ChIP-seq (seedling)
- AT4G35985, Senescence/dehydration-associated protein-like protein: ChIP-seq (seedling)
- bHLH11 (AT4G36060), basic helix-loop-helix (bHLH) DNA-binding superfamily protein: ChIP-seq (seedling)
- AT4G36600, Late embryogenesis abundant (LEA) protein: ChIP-seq (seedling)
- AT4G36820, calcium uniporter (DUF607): ChIP-seq (seedling)
- AT4G37110, Zinc-finger domain of monoamine-oxidase A repressor R1: ChIP-seq (seedling)
- SMP2 (AT4G37120), Pre-mRNA splicing Prp18-interacting factor: ChIP-seq (seedling)
- BRU6 (AT4G37390), Auxin-responsive GH3 family protein: ChIP-seq (seedling)
- AGP18 (AT4G37450), arabinogalactan protein 18: ChIP-seq (seedling)
- AT4G38545, ncRNA: ChIP-seq (seedling)
- AT4G38670, Pathogenesis-related thaumatin superfamily protein: ChIP-seq (seedling)
- BZS1 (AT4G39070), B-box zinc finger family protein: ChIP-seq (seedling)
- AT4G39235, uncharacterized protein: ChIP-seq (seedling)
- AT4G39361, ncRNA: ChIP-seq (seedling)
- TPPH (AT4G39770), Haloacid dehalogenase-like hydrolase (HAD) superfamily protein: ChIP-seq (seedling)
- SNRK2.7 (AT4G40010), SNF1-related protein kinase 2.7: ChIP-seq (seedling)
- SCAR4 (AT5G01730), SCAR family protein 4: ChIP-seq (seedling)
- AT5G02060, Uncharacterized protein family (UPF0497): ChIP-seq (seedling)
- AT5G02370, ATP binding microtubule motor family protein: ChIP-seq (seedling)
- AT5G02430, Transducin/WD40 repeat-like superfamily protein: ChIP-seq (seedling)
- AT5G02530, RNA-binding (RRM/RBD/RNP motifs) family protein: ChIP-seq (seedling)
- SGR9 (AT5G02750), RING/U-box superfamily protein: ChIP-seq (seedling)
- AT5G03350, Legume lectin family protein: ChIP-seq (seedling)
- AT5G03380, Heavy metal transport/detoxification superfamily protein: ChIP-seq (seedling)
- AT5G03495, RNA-binding (RRM/RBD/RNP motifs) family protein: ChIP-seq (seedling)
- AT5G04090, histidine-tRNA ligase: ChIP-seq (seedling)
- AT5G04500, glycosyltransferase family protein 47: ChIP-seq (seedling)
- AT5G04520, 3-oxoacyl-acyl-carrier synthase-like protein (Protein of unknown function DUF455): ChIP-seq (seedling)
- AT5G05220, uncharacterized protein: ChIP-seq (seedling)
- CHIL (AT5G05270), Chalcone-flavanone isomerase family protein: ChIP-seq (seedling)
- AT5G05370, Cytochrome b-c1 complex, subunit 8 protein: ChIP-seq (seedling)
- AT5G05435, ncRNA: ChIP-seq (seedling)
- PIRL1 (AT5G05850), plant intracellular ras group-related LRR 1: ChIP-seq (seedling)
- CYC1BAT (AT5G06150), Cyclin family protein: ChIP-seq (seedling)
- LEA4-5 (AT5G06760), Late Embryogenesis Abundant 4-5: ChIP-seq (seedling)
- AT5G06865, ncRNA: ChIP-seq (seedling)
- ST2A (AT5G07010), sulfotransferase 2A: ChIP-seq (seedling)
- YLS8 (AT5G08290), mRNA splicing factor, thioredoxin-like U5 snRNP: ChIP-seq (seedling)
- FTRA2 (AT5G08410), ferredoxin/thioredoxin reductase subunit A (variable subunit) 2: ChIP-seq (seedling)
- AT5G08430, SWIB/MDM2 and Plus-3 and GYF domain-containing protein: ChIP-seq (seedling)
- AT5G08580, Calcium-binding EF hand family protein: ChIP-seq (seedling)
- PDE340 (AT5G08610), P-loop containing nucleoside triphosphate hydrolases superfamily protein: ChIP-seq (seedling)
- PMDH2 (AT5G09660), peroxisomal NAD-malate dehydrogenase 2: ChIP-seq (seedling)
- ABCF2 (AT5G09930), ABC transporter family protein: ChIP-seq (seedling)
- FLC (AT5G10140), K-box region and MADS-box transcription factor family protein: ChIP-seq (seedling)
- AT5G10745, uncharacterized protein: ChIP-seq (seedling)
- AT5G10950, Tudor/PWWP/MBT superfamily protein: ChIP-seq (seedling)
- AT5G12850, CCCH-type zinc finger protein with ARM repeat domain-containing protein: ChIP-seq (seedling)
- AT5G12930, inactive rhomboid protein: ChIP-seq (seedling)
- SAG29 (AT5G13170), senescence-associated gene 29: ChIP-seq (seedling)
- AAC2 (AT5G13490), ADP/ATP carrier 2: ChIP-seq (seedling)
- AT5G14011: ChIP-seq (seedling)
- AT5G14290, Mitochondrial ribosomal protein L37: ChIP-seq (seedling)
- PHB5 (AT5G14300), prohibitin 5: ChIP-seq (seedling)
- AT5G14480, beta-1,4-N-acetylglucosaminyltransferase family protein: ChIP-seq (seedling)
- AT5G14720, Protein kinase superfamily protein: ChIP-seq (seedling)
- TDP1 (AT5G15170), tyrosyl-DNA phosphodiesterase-like protein: ChIP-seq (seedling)
- AT5G15190, uncharacterized protein: ChIP-seq (seedling)
- AT5G15610, Proteasome component (PCI) domain protein: ChIP-seq (seedling)
- CO (AT5G15840), B-box type zinc finger protein with CCT domain-containing protein: ChIP-seq (seedling)
- AT5G16090, RAD23 UV excision repair family protein: ChIP-seq (seedling)
- TOZ (AT5G16750), Transducin family protein / WD-40 repeat family protein: ChIP-seq (seedling)
- AT5G18320, ARM repeat superfamily protein: ChIP-seq (seedling)
- AT5G18340, ARM repeat superfamily protein: ChIP-seq (seedling)
- NUFIP (AT5G18440), GATA zinc finger protein: ChIP-seq (seedling)
- AT5G18920, Cox19-like CHCH family protein: ChIP-seq (seedling)
- AT5G19930, integral membrane protein (Protein of unknown function DUF92, transmembrane): ChIP-seq (seedling)
- CHR42 (AT5G20420), chromatin remodeling 42: ChIP-seq (seedling)
- TPR7 (AT5G21990), Tetratricopeptide repeat (TPR)-like superfamily protein: ChIP-seq (seedling)
- RIN1 (AT5G22330), P-loop containing nucleoside triphosphate hydrolases superfamily protein: ChIP-seq (seedling)
- AT5G22340, NF-kappa-B inhibitor-like protein: ChIP-seq (seedling)
- AT5G22608, uncharacterized protein: ChIP-seq (seedling)
- emb1211 (AT5G22640), MORN (Membrane Occupation and Recognition Nexus) repeat-containing protein: ChIP-seq (seedling)
- HMGB6 (AT5G23420), high-mobility group box 6: ChIP-seq (seedling)
- IRE1-1 (AT5G24360), inositol requiring 1-1: ChIP-seq (seedling)
- CYP714A1 (AT5G24910), cytochrome P450, family 714, subfamily A, polypeptide 1: ChIP-seq (seedling)
- AT5G24980, uncharacterized protein: ChIP-seq (seedling)
- AT5G25040, Major facilitator superfamily protein: ChIP-seq (seedling)
- AT5G25430, HCO3- transporter family: ChIP-seq (seedling)
- AT5G25990, core-2/I-branching beta-1,6-N-acetylglucosaminyltransferase family protein: ChIP-seq (seedling)
- AT5G26200, Mitochondrial substrate carrier family protein: ChIP-seq (seedling)
- AT5G26790, uncharacterized protein: ChIP-seq (seedling)
- AT5G27550, P-loop containing nucleoside triphosphate hydrolases superfamily protein: ChIP-seq (seedling)
- AT5G33390, glycine-rich protein: ChIP-seq (seedling)
- AT5G35730, EXS (ERD1/XPR1/SYG1) family protein: ChIP-seq (seedling)
- AT5G36280, acyl carrier protein: ChIP-seq (seedling)
- AT5G37280, RING/U-box superfamily protein: ChIP-seq (seedling)
- AT5G37290, ARM repeat superfamily protein: ChIP-seq (seedling)
- AT5G39570, uncharacterized protein: ChIP-seq (seedling)
- AT5G39580, Peroxidase superfamily protein: ChIP-seq (seedling)
- DAU2 (AT5G39650), transmembrane protein, putative (DUF679): ChIP-seq (seedling)
- AT5G41550, Disease resistance protein (TIR-NBS-LRR class) family: ChIP-seq (seedling)
- AT5G41640, hypothetical protein (DUF626): ChIP-seq (seedling)
- CML37 (AT5G42380), calmodulin like 37: ChIP-seq (seedling)
- AT5G44320, Eukaryotic translation initiation factor 3 subunit 7 (eIF-3): ChIP-seq (seedling)
- DSS1(V) (AT5G45010), DSS1 homolog on chromosome V: ChIP-seq (seedling)
- AT5G45020, Glutathione S-transferase family protein: ChIP-seq (seedling)
- RPS4 (AT5G45250), Disease resistance protein (TIR-NBS-LRR class) family: ChIP-seq (seedling)
- AT5G45350, proline-rich family protein: ChIP-seq (seedling)
- AT5G45440, P-loop containing nucleoside triphosphate hydrolases superfamily protein: ChIP-seq (seedling)
- AT5G45690, histone acetyltransferase (DUF1264): ChIP-seq (seedling)
- CIPK20 (AT5G45820), CBL-interacting protein kinase 20: ChIP-seq (seedling)
- AT5G46840, RNA-binding (RRM/RBD/RNP motifs) family protein: ChIP-seq (seedling)
- PGLP2 (AT5G47760), 2-phosphoglycolate phosphatase 2: ChIP-seq (seedling)
- AT5G48480, Lactoylglutathione lyase / glyoxalase I family protein: ChIP-seq (seedling)
- HCT (AT5G48930), hydroxycinnamoyl-CoA shikimate/quinate hydroxycinnamoyl transferase: ChIP-seq (seedling)
- AT5G49060, DnaJ heat shock amino-terminal domain protein (DUF1977): ChIP-seq (seedling)
- GEX2 (AT5G49150), gamete expressed 2: ChIP-seq (seedling)
- AT5G49665, Zinc finger (C3HC4-type RING finger) family protein: ChIP-seq (seedling)
- QS (AT5G50210), quinolinate synthase: ChIP-seq (seedling)
- FUM2 (AT5G50950), FUMARASE 2: ChIP-seq (seedling)
- PLE (AT5G51600), Microtubule associated protein (MAP65/ASE1) family protein: ChIP-seq (seedling)
- AT5G51620, Uncharacterized protein family (UPF0172): ChIP-seq (seedling)
- AHG1 (AT5G51760), Protein phosphatase 2C family protein: ChIP-seq (seedling)
- LTI65 (AT5G52300), CAP160 protein: ChIP-seq (seedling)
- AT5G52660, Homeodomain-like superfamily protein: ChIP-seq (seedling)
- MIR870 (AT5G52797), ncRNA: ChIP-seq (seedling)
- AT5G52800, DNA primase: ChIP-seq (seedling)
- AT5G52820, WD-40 repeat family protein / notchless protein: ChIP-seq (seedling)
- AT5G52930, hypothetical protein (DUF295): ChIP-seq (seedling)
- AT5G52950, LIM domain protein: ChIP-seq (seedling)
- AT5G53810, O-methyltransferase family protein: ChIP-seq (seedling)
- U3D (AT5G54075), ncRNA: ChIP-seq (seedling)
- AT5G54240, membrane lipoprotein lipid attachment site-like protein, putative (DUF1223): ChIP-seq (seedling)
- AT5G54850, hexon: ChIP-seq (seedling)
- AT5G54855, Pollen Ole e 1 allergen and extensin family protein: ChIP-seq (seedling)
- SUMO3 (AT5G55170), small ubiquitin-like modifier 3: ChIP-seq (seedling)
- Cpn60beta3 (AT5G56500), TCP-1/cpn60 chaperonin family protein: ChIP-seq (seedling)
- ACA8 (AT5G57110), autoinhibited Ca2+ -ATPase: ChIP-seq (seedling)
- AT5G57610, kinase superfamily with octicosapeptide/Phox/Bem1p domain-containing protein: ChIP-seq (seedling)
- AT5G57760, uncharacterized protein: ChIP-seq (seedling)
- EXO70B1 (AT5G58430), exocyst subunit exo70 family protein B1: ChIP-seq (seedling)
- SNX2a (AT5G58440), sorting nexin 2A: ChIP-seq (seedling)
- AT5G59250, Major facilitator superfamily protein: ChIP-seq (seedling)
- AT5G59500, protein C-terminal S-isoprenylcysteine carboxyl O-methyltransferase: ChIP-seq (seedling)
- UGT76E2 (AT5G59590), UDP-glucosyl transferase 76E2: ChIP-seq (seedling)
- ULI3 (AT5G59920), Cysteine/Histidine-rich C1 domain family protein: ChIP-seq (seedling)
- AT5G60670, Ribosomal protein L11 family protein: ChIP-seq (seedling)
- MYB34 (AT5G60890), myb domain protein 34: ChIP-seq (seedling)
- AT5G61190, putative endonuclease or glycosyl hydrolase with C2H2-type zinc finger domain-containing protein: ChIP-seq (seedling)
- AT5G62820, Uncharacterized protein family (UPF0497): ChIP-seq (seedling)
- AT5G63700, zinc ion binding / DNA binding protein: ChIP-seq (seedling)
- PP7 (AT5G63870), serine/threonine phosphatase 7: ChIP-seq (seedling)
- AT5G64910, Serine/Threonine-kinase: ChIP-seq (seedling)
- AT5G65650, sugar transporter, putative (DUF1195): ChIP-seq (seedling)
- AT5G65820, Pentatricopeptide repeat (PPR) superfamily protein: ChIP-seq (seedling)
- AT5G65850, F-box and associated interaction domains-containing protein: ChIP-seq (seedling)
- AT5G66090, cell wall integrity/stress response component: ChIP-seq (seedling)
- LARP1b (AT5G66100), winged-helix DNA-binding transcription factor family protein: ChIP-seq (seedling)
- ATRAD17 (AT5G66130), RADIATION SENSITIVE 17: ChIP-seq (seedling)
- AT5G66480, bacteriophage N4 adsorption B protein: ChIP-seq (seedling)
- GAMMA CA3 (AT5G66510), gamma carbonic anhydrase 3: ChIP-seq (seedling)
- AT5G66520, Tetratricopeptide repeat (TPR)-like superfamily protein: ChIP-seq (seedling)
- SDH1-1 (AT5G66760), succinate dehydrogenase 1-1: ChIP-seq (seedling)
- AT5G66900, Disease resistance protein (CC-NBS-LRR class) family: ChIP-seq (seedling)
- ALC (AT5G67110), basic helix-loop-helix (bHLH) DNA-binding superfamily protein: ChIP-seq (seedling)
- AT5G67140, F-box/RNI-like superfamily protein: ChIP-seq (seedling)
- EPS1 (AT5G67160), HXXXD-type acyl-transferase family protein: ChIP-seq (seedling)
- BT4 (AT5G67480), BTB and TAZ domain protein 4: ChIP-seq (seedling)
